# N-Acetyl-alpha-D-glucosaminyl-(1->4)-beta-D-glucuronosyl-(1->4)-N-acetyl-alpha-D-glucosaminylproteoglycan
KEGG compound C15574

Reactions:
- beta-D-Glucuronosyl-(1->4)-N-acetyl-alpha-D-glucosaminylproteoglycan + UDP-N-acetyl-alpha-D-glucosamine <=> UDP + N-Acetyl-alpha-D-glucosaminyl-(1->4)-beta-D-glucuronosyl-(1->4)-N-acetyl-alpha-D-glucosaminylproteoglycan (R07334, EC 2.4.1.224)
